Metabolism of Aromatic Compounds (pathway)

ModelSEED model template for Gram-negative bacteria, version 7. Each reaction is followed by the functional roles that bring it into a model.

Muconolactone <=> H+ + cis,cis-Muconate (rxn02782; conditional)
  requires: Muconate cycloisomerase (EC 5.5.1.1)
Muconolactone <=> 3-oxoadipate-enol-lactone (rxn02971; conditional)
  requires: Muconolactone isomerase (EC 5.3.3.4)